Reaction: dATP + negatively supercoiled circular DNA <-> Phosphate + dADP + relaxed circular DNA (SABIO-RK)
MetaNetX Reaction: MNXR172895

Drosophila melanogaster: DNA topoisomerase (ATP-hydrolysing) (EC 5.6.2.2).
  negatively supercoiled circular DNA + dATP => dADP + Phosphate + relaxed circular DNA; rate law Michaelis-Menten; pH 7.9, 30 °C; concentration(Mg2+) 0.005 M, concentration(negatively supercoiled circular DNA) 4.6e-05 M, concentration(dADP) 0.0001 to 0.0015 M, Km(dADP) 0.00063 M
Also curated for: Drosophila melanogaster EC 5.6.2.2 DNA topoisomerase (ATP-hydrolysing) (PMID 6308011).